Pathway figure: In pediatric muscle, omega-3 fatty acids contribute to a growth-permissive environment by inhibiting NFKB signaling and reducing pro-inflammatory cytokines such as TNFA and IL-6
Paper: From Growth Trajectory to Functional Decline: Age-Contextualized Nutritional Strategies for Muscle Vulnerability. A Narrative Review. Luisa Malaguarnera, et al. Nutrients. 2026 May;18(9). PMC13164821, F3

Caption: In pediatric muscle, omega-3 fatty acids contribute to a growth-permissive environment by inhibiting NF-κB signaling and reducing pro-inflammatory cytokines such as TNF-α and IL-6. This anti-inflammatory modulation supports anabolic sensitivity, facilitating efficient activation of protein synthesis and promoting muscle accretion within a physiologically intact anabolic framework. In aging muscle, ketone bodies, particularly β-hydroxybutyrate, influence metabolic pathways associated with mitochondrial function and energy utilization through activation of SIRT1 and PPAR–PGC-1α signaling. These adaptations promote lipid oxidation and mitochondrial biogenesis, partially counteracting metabolic inflexibility but not fully restoring anabolic responsiveness. Importantly, ketogenic interventions may impose context-dependent anabolic constraints, particularly when protein intake or overall energy availability is insufficient, thereby shifting the balance between protein synthesis and degradation. Overall, lipid-derived nutritional signals act on shared pathways that are differentially tuned by metabolic and physiological context, leading to distinct effects on skeletal muscle across the lifespan. Abbreviations: IL-6 interleukin-6; mTORC1 mechanistic target of rapamycin complex 1; NF-κB nuclear factor kappa B; PGC-1α peroxisome proliferator-activated receptor gamma coactivator-1α; PPAR peroxisome proliferator-activated receptor; SIRT1 sirtuin; TNF-α tumor necrosis factor-α
